EC 1.5.5.2: proline dehydrogenase (BRENDA) (part 1 of 2)
Synonyms: bifunctional dye-linked L-proline/NADH dehydrogenase complex, dye-linked L-proline dehydrogenase, L-proline dehydrogenase, PRODH, proline dehydrogenase, proline oxidase, proline/P5C dehydrogenase, prub, PutA, PutA flavoprotein, PutA proline dehydrogenase
KEGG pathways: Arginine and proline metabolism; Biosynthesis of secondary metabolites
MetaCyc pathways: (5R)-carbapenem carboxylate biosynthesis; L-Ndelta-acetylornithine biosynthesis; L-arginine degradation VI (arginase 2 pathway); L-arginine degradation XIII (reductive Stickland reaction); L-citrulline biosynthesis; L-proline biosynthesis I (from L-glutamate); L-proline biosynthesis III (from L-ornithine); L-proline degradation I; proline to cytochrome bo oxidase electron transfer
BRENDA pathways: (5R)-carbapenem carboxylate biosynthesis; proline metabolism

Wood, J.M. Membrane association of proline dehydrogenase in Escherichia coli is redox dependent (1987), Proc. Natl. Acad. Sci. USA, 84, 373-377.
Organisms: Escherichia coli
Natural substrates and products: L-proline + acceptor + H2O -> (S)-1-pyrroline-5-carboxylate + reduced acceptor
Substrates and products: L-proline + acceptor + H2O -> (S)-1-pyrroline-5-carboxylate + reduced acceptor (acceptors: 2,6-dichlorophenolindophenol, phenazine methosulfate, ferricyanide, menadione, cytochrome c)
Localisation: membrane (cytoplasmic)
Cloning: gene product PutA functions as proline dehydrogenase and as repressor of genes putP and putA

Graham, S.B.; Stephenson, J.T.; Wood, J.M. Proline dehydrogenase from Escherichia coli K12. Reconstitution of a functional membrane association (1984), J. Biol. Chem., 259, 2656-2661.
Organisms: Escherichia coli
Natural substrates and products: L-proline + acceptor + H2O -> (S)-1-pyrroline-5-carboxylate + reduced acceptor
Substrates and products: L-proline + acceptor + H2O -> (S)-1-pyrroline-5-carboxylate + reduced acceptor (enzyme exists in soluble and in membrane associated forms differing in catalytic properties); L-proline + acceptor + H2O -> (S)-1-pyrroline-5-carboxylate + reduced acceptor (acceptors: 2,6-dichlorophenolindophenol, phenazine methosulfate, ferricyanide, menadione, cytochrome c)
Cofactors: FAD
Inhibitors (-): 5-ethylpentyl-barbituric acid (membrane-associated enzyme, not soluble enzyme); cyanide (only membrane-associated enzyme, not soluble enzyme)
KM: 2-6 mM for L-proline (membrane-bound enzyme); 45-105 mM for L-proline (soluble enzyme)
Localisation: membrane (cytoplasmic)

Scarpulla, R.C.; Soffer, R.L. Membrane-bound proline dehydrogenase from Escherichia coli. Solubilization, purification, and characterization (1978), J. Biol. Chem., 253, 5997-6001.
Organisms: Escherichia coli
Natural substrates and products: L-proline + acceptor + H2O -> (S)-1-pyrroline-5-carboxylate + reduced acceptor
Substrates and products: hydroxy-L-proline + acceptor + H2O -> ? (3%5 the rate of L-proline); L-proline + acceptor + H2O -> (S)-1-pyrroline-5-carboxylate + reduced acceptor (acceptors: 2,6-dichlorophenolindophenol, phenazine methosulfate, ferricyanide, menadione, cytochrome c); no substrate: D-proline, other L-amino acids, L-azetidine-2-carboxylate, succinate
Cofactors: FAD
Inhibitors (-): D-lactate; L-azetidine-2-carboxylate (competitive); L-lactate; Lactate; pyruvate
Ki: 1.4 mM for L-lactate; 2.1 mM for D-lactate; 3.3 mM for pyruvate; 20 mM for L-azetidine-2-carboxylate
KM: 45-105 mM for L-proline
Specific activity: 7.3 µmol/min/mg
Localisation: membrane
Subunits: dimer (2 * 119000-124000, SDS-PAGE)
Molecular weight: 260000 Da (gel filtration)
pH optimum: 8 (L-proline + phenazine methosulfate)

Nadaraia, S.; Lee, Y.H.; Becker, D.F.; Tanner, J.J. Crystallization and preliminary crystallographic analysis of the proline dehydrogenase domain of the multifunctional PutA flavoprotein from Escherichia coli (2001), Acta Crystallogr. Sect. D, 57, 1925-1927.
Organisms: Escherichia coli
Protein: recombinant protein, N-terminal 669 amino acid residues of 1320 residues
Substrates and products: L-proline + acceptor + H2O -> (S)-1-pyrroline-5-carboxylate + reduced acceptor

Deutch, C.E. Oxidation of L-thiazolidine-4-carboxylate by L-proline dehydrogenase in Escherichia coli (1992), J. Gen. Microbiol., 138, 1593-1598.
Organisms: Escherichia coli
Substrates and products: L-proline + acceptor + H2O -> (S)-1-pyrroline-5-carboxylate + reduced acceptor; L-thiazolidine-4-carboxylate + acceptor + H2O -> N-formylcysteine + reduced acceptor
Inhibitors (-): L-thiazolidine-4-carboxylate (competitive)

Sakuraba, H.; Takamatsu, Y.; Satomura, T.; Kawakami, R.; Ohshima, T. Purification, characterization, and application of a novel dye-linked L-proline dehydrogenase from a hyperthermophilic archaeon, Thermococcus profundus (2001), Appl. Environ. Microbiol., 67, 1470-1475.
Organisms: Thermococcus profundus
Substrates and products: L-proline + acceptor + H2O -> (S)-1-pyrroline-5-carboxylate + reduced acceptor
Cofactors: FAD
KM: 2 mM for L-proline
Subunits: tetramer (alpha,beta, 2 * 50000 + 2 * 40000, SDS-PAGE)
Molecular weight: 40000 Da (alpha,beta, 2 * 50000 + 2 * 40000, SDS-PAGE); 50000 Da (alpha,beta, 2 * 50000 + 2 * 40000, SDS-PAGE); 160000 Da (PAGE)
pH stability: 4-10 (50°C, 10 min, stable)
Thermal stability: 70 °C (10 min, fully active); 80 °C (120 min, 40% of activity remains)
Names used: dye-linked L-proline dehydrogenase

Brown, E.D.; Wood, J.M. Conformational change and membrane association of the PutA protein are coincident with reduction of its FAD cofactor by proline (1993), J. Biol. Chem., 268, 8972-8979.
Organisms: Escherichia coli
Cofactors: FAD (FAD may be released by 1 M KBr, apoprotein has no proline dehydrogenase activity but may be restored by external addition of FAD)
Stability: stabilized by 1 M NaCl, KCl

Chaudhary, S.; Dudeja, S.S.; Sharma, H.R.; Khurana, A.L.; Malik, M.S. Proline dehydrogenase activity of mungbean rhizobia and their proline prototrophs in relation to their efficacy in symbiotic association (1999), Indian J. Exp. Biol., 37, 1234-1240.
Organisms: Vigna radiata
Variants: mutants deficient in proline dehydrogenase activity
Organism: mungbean

Zhang, M.; White, T.A.; Schuermann, J.P.; Baban, B.A.; Becker, D.F.; Tanner, J.J. Structures of the Escherichia coli PutA proline dehydrogenase domain in complex with competitive inhibitors (2004), Biochemistry, 43, 12539-12548.
Organisms: Escherichia coli
Protein: putA (P09546) (PutA86-669)
Natural substrates and products: L-proline + acceptor + H2O -> (S)-1-pyrroline-5-carboxylate + reduced acceptor (the enzyme catalyzes the first step of proline catabolism)
Inhibitors (-): acetate (competitive); L-lactate (competitive); L-tetrahydro-2-furoic acid (competitive)
Ki: 0.2 mM for L-tetrahydro-2-furoic acid; 1 mM for L-lactate; 30 mM for acetate
KM: 0.06 mM for L-proline (25°C, wild-type PutA86-669); 0.13 mM for L-proline (25°C, L432P mutant form of PutA86-669)
kcat: 3 s-1 for L-proline (25°C, L432P mutant form of PutA86-669); 17 s-1 for L-proline (25°C, wild-type PutA86-669)
Variants: L432P (mutant form of PutA86-669, 5fold decrease in turnover-number and a severe loss in thermostability)
Molecular weight: 76000 Da (gel electrophoresis)
Thermal stability: 45 °C (50% loss of activity of wild-type PutA86-669 after 1 h, 50% loss of of L432P mutant form of PutA86-669 after 8 min)
Crystal structure: sitting-drop vaor diffusion method, structures of the PutA PRODH domain complexed with competitive inhibitors, acetate, L-lactate and L-tetrahydro-2-furoic acid
Names used: PRODH; PutA proline dehydrogenase

Baban, B.A.; Vinod, M.P.; Tanner, J.J.; Becker, D.F. Probing a hydrogen bond pair and the FAD redox properties in the proline dehydrogenase domain of Escherichia coli PutA (2004), Biochim. Biophys. Acta, 1701, 49-59.
Organisms: Escherichia coli
Protein: wild-type PutA86-601
Substrates and products: L-proline + 2,6-dichlorophenolindophenol + H2O -> (S)-1-pyrroline-5-carboxylate + reduced 2,6-dichlorophenolindophenol (+ phenazine methosulfate as mediator)
KM: 58 mM for L-proline (pH 8.0, 25°C, wild-type PutA86-601); 73 mM for L-proline (pH 8.0, 25°C, D370A mutant of PutA86-601); 300 mM for L-proline (pH 8.0, 25°C, Y540F mutant of PutA86-601); 340 mM for L-proline (pH 8.0, 25°C, Y540F/D370A mutant of PutA86-601)
kcat: 1.8 s-1 for L-proline (pH 8.0, 25°C, Y540F mutant of PutA86-601); 7.8 s-1 for L-proline (pH 8.0, 25°C, Y540F/D370A mutant of PutA86-601); 9.7 s-1 for L-proline (pH 8.0, 25°C, D370A mutant of PutA86-601); 20 s-1 for L-proline (pH 8.0, 25°C, wild-type PutA86-601)
Variants: D370A (mutant form of PutA86-601. The ratio of turnover-number to Km-value is 2.8fold lower than the ratio of the wild-type PutA86-601); D370A/Y540F (mutant form of PutA86-601. The ratio of turnover-number to Km-value is 15fold lower than the ratio of the wild-type PutA86-601); Y540F (mutant form of PutA86-601. The ratio of turnover-number to Km-value is 5.8fold lower than the ratio of the wild-type PutA86-601)
Cloning: wild-type PutA86-601 and site-directed mutants
Names used: PRODH; PutA flavoprotein (combines DNA-binding, proline dehydrogenase and DELTA1-pyrroline-5-carboxylate dehydrogenase activities)

Kawakami, R.; Sakuraba, H.; Ohshima, T. Gene and primary structures of dye-linked L-proline dehydrogenase from the hyperthermophilic archaeon Thermococcus profundus show the presence of a novel heterotetrameric amino acid dehydrogenase complex (2004), Extremophiles, 8, 99-108.
Organisms: Thermococcus profundus
Protein: A3L09_06110 (Q76M73), A3L09_06095 (Q76M76) (A3L09_06110 (Q76M73): dye-L-proDH beta; A3L09_06095 (Q76M76): dye-L-proDH alpha)
Substrates and products: L-proline + 2,6-dichlorophenolindophenol + H2O -> (S)-1-pyrroline-5-carboxylate + reduced 2,6-dichlorophenolindophenol; L-proline + ferricyanide + H2O -> (S)-1-pyrroline-5-carboxylate + ferrocyanide
Cofactors: FAD (1.96 mol per mol of enzyme complex)
Metals and ions: Iron (the alpha-subunit contains the [2Fe-2S] iron-sulfur flavoprotein. The gamma subunit is a typical [8Fe-8S] ferredoxin)
KM: 2.5 mM for L-proline
Specific activity: 0.68 µmol/min/mg (bifunctional dye-linked L-proline/NADH dehydrogenase complex)
Subunits: tetramer (alphabetagammadelta, 1 * 54000 + 1 * 43000 + 1 * 19000 + 1 * 8000, the beta-subunit catalyzes the dye-linked L-proline dehydrogenase reaction by itself, the alpha-subunit exhibts dye-linked NADH dehydrogenase activity, SDS-PAGE)
Molecular weight: 8000 Da (alphabetagammadelta, 1 * 54000 + 1 * 43000 + 1 * 19000 + 1 * 8000, the beta-subunit catalyzes the dye-linked L-proline dehydrogenase reaction by itself, the alpha-subunit exhibts dye-linked NADH dehydrogenase activity, SDS-PAGE); 19000 Da (alphabetagammadelta, 1 * 54000 + 1 * 43000 + 1 * 19000 + 1 * 8000, the beta-subunit catalyzes the dye-linked L-proline dehydrogenase reaction by itself, the alpha-subunit exhibts dye-linked NADH dehydrogenase activity, SDS-PAGE); 43000 Da (alphabetagammadelta, 1 * 54000 + 1 * 43000 + 1 * 19000 + 1 * 8000, the beta-subunit catalyzes the dye-linked L-proline dehydrogenase reaction by itself, the alpha-subunit exhibts dye-linked NADH dehydrogenase activity, SDS-PAGE); 54000 Da (alphabetagammadelta, 1 * 54000 + 1 * 43000 + 1 * 19000 + 1 * 8000, the beta-subunit catalyzes the dye-linked L-proline dehydrogenase reaction by itself, the alpha-subunit exhibts dye-linked NADH dehydrogenase activity, SDS-PAGE); 120000 Da (bifunctional dye-linked L-proline/NADH dehydrogenase complex, gel filtration)
pH optimum: 7.5
Temperature optimum: 85 °C
pH stability: 4.5-9 (stable)
Thermal stability: 70 °C (10 min, about 90% of the activity remains)
Cloning: expression in Escherichia coli
Names used: bifunctional dye-linked L-proline/NADH dehydrogenase complex

Lee, Y.H.; Nadaraia, S.; Gu, D.; Becker, D.F.; Tanner, J.J. Structure of the proline dehydrogenase domain of the multifunctional PutA flavoprotein (2003), Nat. Struct. Biol., 10, 109-114.
Organisms: Escherichia coli
Protein: putA (P09546) (PutA669, corresponding to the N-terminal 669 residues of the 1320-amino acid PutA polypeptide chain)
Natural substrates and products: L-proline + acceptor + H2O -> (S)-1-pyrroline-5-carboxylate + reduced acceptor (PutA flavoprotein plays multiple roles in proline catabolism by functioning as a membrane-associated bi-functional enzyme and a transcriptional repressor of proline utilization genes)
Subunits: dimer (domain-swapped dimer with each subunit comprising three domains: a helical dimerization arm, a 120-residue domain containing a three-helix bundle similar to that in the helix-turn-helix superfamily of DNA-binding proteins and a beta/alpha-barrel PRODH domain with a bound lactate inhibitor)
Crystal structure: hanging drop method
Names used: PutA flavoprotein

Zhu, W.; Becker, D.F. Exploring the proline-dependent conformational change in the multifunctional PutA flavoprotein by tryptophan fluorescence spectroscopy (2005), Biochemistry, 44, 12297-12306.
Organisms: Escherichia coli
Protein: enzyme switches from a cytosolic DNA-binding protein to a membrane-bound enzyme with proline dehydrogenase activity and DELTA1-pyrroline-5-carboxylate dehydrogenase activity
Reaction and mechanism: L-proline + a quinone = (S)-1-pyrroline-5-carboxylate + a quinol (switching of enzyme from a cytosolic DNA-binding protein to a membrane-bound enzyme involves W211 in a flexible domain near the proline dehydrogenase active site and occurs in a time scale 10fold lower than the turnover number)
Substrates and products: L-proline + FAD + H2O -> (S)-1-pyrroline-5-carboxylate + FADH2
KM: 32 mM for L-proline (truncated mutant W194F/W211F, pH 7.5, 25°C); 56 mM for L-proline (truncated mutant W194F, pH 7.5, 25°C); 58 mM for L-proline (truncated wild-type, pH 7.5, 25°C); 59 mM for L-proline (truncated mutant W211F, pH 7.5, 25°C)
kcat: 0.5 s-1 for L-proline (truncated mutant W194F/W211F, pH 7.5, 25°C); 4 s-1 for L-proline (truncated mutant W211F, pH 7.5, 25°C); 10 s-1 for L-proline (truncated mutant W194F, pH 7.5, 25°C); 20 s-1 for L-proline (truncated wild-type, pH 7.5, 25°C)
Variants: truncated enzyme containing residues 86-601 and only four Trp residues. Substantial conformational changes of truncated protein upon addition of proline; W194F (mutation in truncated enzyme containing residues 86-601, ratio of kcat to Km-value drops by 50%); W194F/W211F (mutation in truncated enzyme containing residues 86-601, ratio of kcat to Km-value drops by 95%); W211F (mutation in truncated enzyme containing residues 86-601, ratio of kcat to Km-value drops by 80%)
Names used: PutA

Ostrander, E.L.; Larson, J.D.; Schuermann, J.P.; Tanner, J.J. A conserved active site tyrosine residue of proline dehydrogenase helps enforce the preference for proline over hydroxyproline as the substrate (2009), Biochemistry, 48, 951-959.
Organisms: Escherichia coli
Protein: putA (P09546)
Substrates and products: L-proline + oxidized dichlorophenolindophenol -> 1-pyrroline-5-carboxylate + reduced dichlorophenolindophenol; trans-4-hydroxy-L-proline + oxidized dichlorophenolindophenol -> ?
Cofactors: FAD
Inhibitors (-): L-tetrahydro-2-furoic acid
Ki: 0.084 mM for L-tetrahydro-2-furoic acid; 1.5 mM for L-tetrahydro-2-furoic acid (mutant Y540S); 7.9 mM for L-tetrahydro-2-furoic acid (mutant Y540A)
KM: 5-20 mM for L-proline (Y540A mutant); 59 mM for L-proline (wild type); 100 mM for L-proline (Y540S mutant); 190 mM for trans-4-hydroxy-L-proline (Y540S mutant); 310 mM for trans-4-hydroxy-L-proline (Y540A mutant); 750 mM for trans-4-hydroxy-L-proline (wild type)
kcat: 2 s-1 for trans-4-hydroxy-L-proline (Y540S mutant); 2.5 s-1 for trans-4-hydroxy-L-proline (wild type); 2.9 s-1 for trans-4-hydroxy-L-proline (Y540A mutant); 7.8 s-1 for L-proline (Y540S mutant); 13 s-1 for L-proline (Y540A mutant); 29 s-1 for L-proline (wild type)
Variants: Y540A (a construct consisting of residue 86-630 of PutA is used); Y540S (a construct consisting of residue 86-630 of PutA is used)
Crystal structure: mutant Y540S
Names used: proline dehydrogenase (bifunctional enzyme: proline utilization A (PutA))

Srivastava, D.; Zhu, W.; Johnson, W.H.; Whitman, C.P.; Becker, D.F.; Tanner, J.J. The structure of the proline utilization a proline dehydrogenase domain inactivated by N-propargylglycine provides insight into conformational changes induced by substrate binding and flavin reduction (2010), Biochemistry, 49, 560-569.
Organisms: Escherichia coli
Protein: putA (P09546)
Inhibitors (-): N-propargylglycine (irreversibly inactivates PutA by covalently linking the flavin N(5) atom to the epsilon-amino of Lys329. Inactivation locks PutA into a conformation that may mimic the proline-reduced, membrane-associated form)
Crystal structure: 2.15 A resolution structure of the PRODH inactivated by N-propargylglycine. The initial events involved in broadcasting the reduced flavin state to the distal membrane-binding domain include major reorganization of the flavin ribityl chain, severe butterfly bending of the isoalloxazine ring, and disruption of an electrostatic network involving the flavin N(5) atom, Arg431, and Asp370. The active site is incompletely assembled in the absence of the substrate, and the binding of proline draws together conserved residues in helix 8 and the beta1-alphal loop to complete the active site
Cloning: expression in Escherichia coli
Names used: PutA

Funck, D.; Eckard, S.; Mueller, G. Non-redundant functions of two proline dehydrogenase isoforms in Arabidopsis (2010), BMC Plant Biol., 10, 70.
Organisms: Arabidopsis thaliana
Function: physiological function (endogenous ProDH2 expression is not able to overcome proline sensitivity of ProDH1 mutants, but overexpression of a GFP-tagged form of ProDH2 enables the utilisation of proline as single nitrogen source for growth)
Expression: down-regulated (sucrose represses ProDH2 expression); up-regulated (proline and NaCl induce gene expression)

Brown, E.D.; Wood, J.M. Redesigned purification yields a fully functional PutA protein dimer from Escherichia coli (1992), J. Biol. Chem., 267, 13086-13092.
Organisms: Escherichia coli
Protein: putA (P09546)
Natural substrates and products: L-proline + acceptor -> (S)-1-pyrroline-5-carboxylate + reduced acceptor (the bifunctional enzyme catalyzes the oxidation of proline in two steps. (S)-1-Pyrroline-5-carboxylate, the product of the first reaction is in spontaneous equilibrium with its tautomer L-glutamate gamma-semialdehyde: (1) L-proline + acceptor = (S)-1-pyrroline-5-carboxylate + reduced acceptor, (2) L-glutamate 5-semialdehyde + NAD+ + H2O = L-glutamate + NADH + H+)
Cofactors: FAD (flavin cofactor, 1.2fold stimulated by exogenous FAD)
Specific activity: 1.24 µmol/min/mg (25°C, pH 7.5, proline oxidase activity of the bifunctional proline dehydrogenase/L-glutamate gamma-semialdehyde dehydrogenase)
Subunits: dimer (2 * 137000, bifunctional enzyme: proline dehydrogenase/L-glutamate gamma-semialdehyde dehydrogenase, SDS-PAGE)
Molecular weight: 137000 Da (2 * 137000, bifunctional enzyme: proline dehydrogenase/L-glutamate gamma-semialdehyde dehydrogenase, SDS-PAGE); 293000 Da (gel filtration, bifunctional enzyme: proline dehydrogenase/L-glutamate gamma-semialdehyde dehydrogenase, sucrose density centrifugation)
pH optimum: 7.5 (assay at)
Temperature optimum: 25 °C (assay at)
Names used: proline/P5C dehydrogenase (bifunctional enzyme: proline dehydrogenase/L-glutamate gamma-semialdehyde dehydrogenase); PutA (bifunctional enzyme: proline dehydrogenase/L-glutamate gamma-semialdehyde dehydrogenase)

Luo, M.; Arentson, B.W.; Srivastava, D.; Becker, D.F.; Tanner, J.J. Crystal structures and kinetics of monofunctional proline dehydrogenase provide insight into substrate recognition and conformational changes associated with flavin reduction and product release (2012), Biochemistry, 51, 10099-10108.
Organisms: Deinococcus radiodurans
kcat/KM: 0.00021 mM-1 s-1 for L-proline (mutant enzyme G63A, at 23°C, in 50 mM potassium phosphate and 25 mM NaCl (pH 7.5)); 0.0011 mM-1 s-1 for L-proline (mutant enzyme E64A, at 23°C, in 50 mM potassium phosphate and 25 mM NaCl (pH 7.5)); 0.03 mM-1 s-1 for L-proline (wild type enzyme, at 23°C, in 50 mM potassium phosphate and 25 mM NaCl (pH 7.5)); 1.438 mM-1 s-1 for coenzyme Q1 (mutant enzyme E64A, at 23°C, in 50 mM potassium phosphate and 25 mM NaCl (pH 7.5)); 1.535 mM-1 s-1 for coenzyme Q1 (mutant enzyme G63A, at 23°C, in 50 mM potassium phosphate and 25 mM NaCl (pH 7.5)); 90.32 mM-1 s-1 for coenzyme Q1 (wild type enzyme, at 23°C, in 50 mM potassium phosphate and 25 mM NaCl (pH 7.5))

Moxley, M.A.; Becker, D.F. Rapid reaction kinetics of proline dehydrogenase in the multifunctional proline utilization A protein (2012), Biochemistry, 51, 511-520.
Organisms: Escherichia coli
Substrates and products: L-proline + 2,6-dichlorophenolindophenol + H2O -> DELTA1-pyrroline-5-carboxylate + reduced 2,6-dichlorophenolindophenol
Cofactors: FAD
KM: 42 mM for L-proline (in 50 mM potassium phosphate (pH 7.4, 50 mM NaCl), temperature not specified in the publication)
kcat: 5.2 s-1 for L-proline (in 50 mM potassium phosphate (pH 7.4, 50 mM NaCl), temperature not specified in the publication)
Names used: PRODH (part of the bifunctional proline utilization A protein)

Serrano, H.; Blanchard, J.S. Kinetic and isotopic characterization of L-proline dehydrogenase from Mycobacterium tuberculosis (2013), Biochemistry, 52, 5009-5015.
Organisms: Mycobacterium tuberculosis
Substrates and products: L-proline + 2,6-dichlorophenolindophenol + H2O -> DELTA1-pyrroline-5-carboxylate + reduced 2,6-dichlorophenolindophenol
Cofactors: FAD
KM: 0.0034 mM for 2,6-dichlorophenolindophenol (wild type enzyme, at 25°C and pH 7.1 in 20 mM Tris-HCl); 0.86 mM for L-proline (mutant enzyme Y203F, at 25°C and pH 7.1 in 20 mM Tris-HCl); 5.7 mM for L-proline (wild type enzyme, at 25°C and pH 7.1 in 20 mM Tris-HCl)
kcat: 33.5 s-1 for L-proline (wild type enzyme, at 25°C and pH 7.1 in 20 mM Tris-HCl); 100.6 s-1 for L-proline (mutant enzyme Y203F, at 25°C and pH 7.1 in 20 mM Tris-HCl)
kcat/KM: 0.117 mM-1 s-1 for L-proline (mutant enzyme Y203F, at 25°C and pH 7.1 in 20 mM Tris-HCl); 5.877 mM-1 s-1 for L-proline (wild type enzyme, at 25°C and pH 7.1 in 20 mM Tris-HCl)
Variants: K110A (inactive); Y203F (the mutant shows severely reduced catalytic efficiency compared to the wild type enzyme)
Subunits: homodimer (2 * 37000, SDS-PAGE)
Molecular weight: 37000 Da (2 * 37000, SDS-PAGE)
Purification: nickel affinity column chromatography
Names used: L-proline dehydrogenase; PRODH; prub

Cecchini, N.M.; Monteoliva, M.I.; Alvarez, M.E. Proline dehydrogenase contributes to pathogen defense in Arabidopsis (2011), Plant Physiol., 155, 1947-1959.
Organisms: Arabidopsis thaliana
Function: physiological function (proline dehydrogenase contributes to pathogen defense in Arabidopsis thaliana. The enzyme is a defense component contributing to hypersensitive response and disease resistance, which apparently potentiates the accumulation of relative oxygen species)
Expression: salicylic acid has no effect on the isoform ProDH2 mRNA level, even at 2.5 mM; up-regulated (isoform ProDH1 expression is dependent on salicylic acid (stimulation at 0.05-2.5 mM) and an increase in enzyme activity is detected in cells destined to die)

Kawakami, R.; Satomura, T.; Sakuraba, H.; Ohshima, T. L-proline dehydrogenases in hyperthermophilic archaea: distribution, function, structure, and application (2012), Appl. Microbiol. Biotechnol., 93, 83-93.
Organisms: Pyrococcus horikoshii
Protein: PH1363 (O59088), PH1364 (O59089)
Natural substrates and products: L-proline + acceptor -> (S)-1-pyrroline-5-carboxylate + reduced acceptor
Cofactors: ATP; FAD; FMN; [4Fe-4S]-center
KM: 4 mM for L-proline (pH and temperature not specified in the publication)
Specific activity: 0.014 µmol/min/mg (pH and temperature not specified in the publication)
Subunits: heterooctamer (4 * 55300 + 4 * 42700, calculated from amino acid sequence)
Molecular weight: 42700 Da; 55300 Da; 440000 Da (gel filtration)
Thermal stability: 90 °C (the enzyme is stable for 120 min at 90°C)
Names used: L-proline dehydrogenase; ProDH1

Moxley, M.A.; Sanyal, N.; Krishnan, N.; Tanner, J.J.; Becker, D.F. Evidence for hysteretic substrate channeling in the proline dehydrogenase and delta1-pyrroline-5-carboxylate dehydrogenase coupled reaction of proline utilization A (PutA) (2014), J. Biol. Chem., 289, 3639-3651.
Organisms: Escherichia coli
Protein: putA (P09546) (bifunctional proline dehydrogenase and delta1-pyrroline-5-carboxylate dehydrogenase, reactions of EC 1.5.5.2 and EC 1.2.1.88, respectively)
Substrates and products: L-proline + NAD+ + H2O -> (S)-1-pyrroline-5-carboxylate + NADH; kinetic model for the overall PRODH-P5CDH reaction of bifunctional PutA enzyme. The intermediate is not released into the bulk medium, but the mechanism follows substrate channeling. The rate of NADH formation is 20fold slower than the steady-state turnover number for the overall reaction, The limiting rate constant observed for NADH formation in the first turnover increases by almost 40fold after multiple turnovers, achieving half of the steady-state value after 15 turnovers
KM: 0.0235 mM for NAD+ (overall reaction of bifunctional enzyme, pH 7.5, 21°C); 2 mM for L-proline (pH 7.5, 21°C); 42 mM for NAD+ (pH 7.5, 21°C)
kcat: 5.2 s-1 for L-proline (pH 7.5, 21°C)
kcat/KM: 0.124 mM-1 s-1 for L-proline (pH 7.5, 21°C); 31 mM-1 s-1 for NAD+ (overall reaction of bifunctional enzyme, pH 7.5, 21°C); 235 mM-1 s-1 for NAD+ (pH 7.5, 21°C)
Names used: PutA

Hancock, C.N.; Liu, W.; Alvord, W.G.; Phang, J.M. Co-regulation of mitochondrial respiration by proline dehydrogenase/oxidase and succinate (2016), Amino Acids, 48, 859-872 .
Organisms: Homo sapiens, Mus musculus
Protein: PRODH (O43272) [Homo sapiens]; Prodh (Q9WU79) [Mus musculus]
Cofactors: coenzyme Q1 (coenzyme Q1 is electron acceptor for PRODH/POX, which passes electrons directly to coenzyme Q1 (CoQ1) RODH/POX binds directly to CoQ1 without the formation of a tertiary complex. The transfer of electrons from proline to CoQ1 by PRODH/POX is dependent on downstream electron transfer from CoQ1 to Complexes III and IV) [Homo sapiens, Mus musculus]
Inhibitors (-): 2-Thenoyltrifluoroacetone (an inhibitor of Complex II, addition of TTFA significantly reduces PRODH/POX activity) [Homo sapiens, Mus musculus]; antimycin A (very strong inhibition) [Homo sapiens, Mus musculus]; KCN (very strong inhibition) [Homo sapiens, Mus musculus]; no enzyme inhibibtion by atpenin A5, an inhibitor of Complex II [Homo sapiens, Mus musculus]; rotenone (an inhibitor of Complex I, addition of ROT only modestly affects PRODH/POX activity) [Homo sapiens, Mus musculus]; succinate (uncompetitive inhibitor, in the presence of low levels of proline in vivo, higher levels of succinate can act to inhibit PRODH/POX activity and reactive oxygena species generation. The affinity of succinate is for the enzyme-substrate complex of PRODH/POX and proline rather than for the enzyme binding site for proline. Succinate protects electron transport chain component proteins from PRODH/POX reactive oxygen species-mediated downregulation with almost the same efficacy as 3,4-dehydro-L-proline and N-acetyl-L-cysteine) [Homo sapiens, Mus musculus]
Function: malfunction (treatment of cells with succinate inhibits production of PRODH/POX-dependent reactive oxygen species, mitigates inhibition of respiration by PRODH/POX, and restores protein levels of electron transport chain complexes in PRODH/POX-treated cells) [Homo sapiens, Mus musculus]; metabolism (interdependent relationship between PRODH/POX, proline, and succinate and the regulation of respiration, detailed overview. Succinate dehydrogenae plays a specific role in the transmission of the PRODH/POX-generated reactive oxygen species signal. PRODH/POX-mediated ATP generation, overview) [Homo sapiens, Mus musculus]; physiological function (proline dehydrogenase/oxidase (PRODH/POX) is a mitochondrial protein critical to multiple stress pathways with roles in signaling, pleiotropic role of PRODH/POX in cellular energetics and signaling. PRODH/POX is a mediator of genotoxic, inflammatory, and metabolic stress signaling. Depending on cellular and environmental context, PRODH/POX can mediate programmed cell death, promote cell survival, or induce differentiation. Exposure of cells to PRODH/POX and proline results in a significant time and dependent decrease in total oxidative respiration due to PRODH/POX-dependent reactive oxygen species production. PRODH/POX has dose-dependent effect on the protein levels of individual subunits of Complexes I-IV of the electron transport chain, which is reversed with the PRODH/POX inhibitor 3,4-dehydro-L-proline and the antioxidant N-acetyl-L-cysteine) [Homo sapiens, Mus musculus]
Localisation: mitochondrial inner membrane (co-localization with the electron transport chain on the inner membrane of the mitochondria) [Homo sapiens, Mus musculus]
Variants: expression of PRODH/POX in DLD-1 colorectal cancer cells significantly decreases basal and maximal respiration at both 3 and 5 days, and proline addition exacerbates this effect. PRODH/POX-dependent inhibition of respiration can be modulated by the duration of PRODH/POX expression and the availability of proline [Homo sapiens]
pH optimum: 7.2 (assay at) [Homo sapiens, Mus musculus]
Temperature optimum: 37 °C (assay at) [Homo sapiens, Mus musculus]
Cloning: gene POX, stable recombinant expression in DLD-1 colorectal cancer cells [Homo sapiens, Mus musculus]
Purification: isolated mitochondria [Mus musculus]
Names used: PRODH/POX [Homo sapiens, Mus musculus]; proline dehydrogenase/oxidase [Homo sapiens, Mus musculus]

Wang, H.; Ao, P.; Yang, S.; Zou, Z.; Wang, S.; Gong, M. Molecular cloning and expression analysis of the gene encoding proline dehydrogenase from Jatropha curcas L (2015), Appl. Biochem. Biotechnol., 175, 2413-2426 .
Organisms: Jatropha curcas
Protein: ProDH (V9XZ65) (collected from Yuanmou, Yunnan Province, China)
Function: homology-based three-dimensional structural modeling of JcProDH, overview; physiological function (the JcProDH gene negatively participates in the stress response)
Expression: up-regulated (the expression of JcProDH increases in leaves experiencing environmental stress such as cold (5°C), heat (42°C), salt (300 mM), and drought (30% PEG 6000))
Source tissue: flower (high enzyme expression level); leaf (low enzyme expression level); root (low enzyme expression level); seed (high enzyme expression level); seedling; stem (low enzyme expression level)
Subunits: x * 54000, about, sequence calculation; homology-based three-dimensional structural modeling of JcProDH, overview
pI: 8.27 (sequence calculation)
Cloning: gene JcProDH, DNA and amino acid sequence determination and analysis, sequence analysis, phylogenetic analysis, reverse transcription PCR expression analysis, recombinant functional expression in Saccharomyces cerevisiae strain INVSc1
Names used: JcProDH; PRODH

Kawakami, R.; Noguchi, C.; Higashi, M.; Sakuraba, H.; Ohshima, T. Comparative analysis of the catalytic components in the archaeal dye-linked L-proline dehydrogenase complexes (2013), Appl. Microbiol. Biotechnol., 97, 3419-3427 .
Organisms: Pyrococcus furiosus, Pyrococcus horikoshii, Pyrococcus horikoshii OT-3, Thermococcus kodakarensis, Thermococcus kodakarensis KOD1 JCM12380, Thermococcus profundus, Thermococcus profundus DSM 9503
Protein: PF1798 (Q8U022), PF1246 (Q8U1G2) [Pyrococcus furiosus]; PH1364 (O59089), PH1751 (O59445) [Pyrococcus horikoshii, Pyrococcus horikoshii OT-3]; TK0122 (Q5JFG2), TK0117 (Q5JFG7) [Thermococcus kodakarensis]; TK0117 (Q5JFG7) [Thermococcus kodakarensis KOD1 JCM12380]; A3L09_06110 (Q76M73) [Thermococcus profundus, Thermococcus profundus DSM 9503]
Substrates and products: L-proline + 2,6-dichlorphenol-indophenol -> (S)-1-pyrroline-5-carboxylate + reduced 2,6-dichlorphenol-indophenol [Thermococcus profundus, Pyrococcus horikoshii, Pyrococcus furiosus, Thermococcus kodakarensis, Thermococcus kodakarensis KOD1 JCM12380, Thermococcus profundus DSM 9503, Pyrococcus horikoshii OT-3]; no activity with D-proline, L-hydroxyproline, pyrrolidone-5-carboxylate, sarcosine, and glycine [Thermococcus profundus, Pyrococcus horikoshii, Pyrococcus furiosus, Thermococcus kodakarensis, Thermococcus kodakarensis KOD1 JCM12380, Thermococcus profundus DSM 9503, Pyrococcus horikoshii OT-3]
Cofactors: FAD (non-covalent binding) [Thermococcus profundus, Pyrococcus horikoshii, Pyrococcus furiosus, Thermococcus kodakarensis]
Inhibitors (-): L-proline (substrate inhibition at high L-proline concentrations; substrate inhibition at high L-proline concentrations) [Pyrococcus furiosus, Pyrococcus horikoshii, Thermococcus kodakarensis]; L-proline (substrate inhibition at high L-proline concentrations) [Thermococcus profundus]; pyrrolidone-5-carboxylate [Pyrococcus furiosus, Pyrococcus horikoshii, Thermococcus kodakarensis, Thermococcus profundus]
Function: evolution (nearly all of the residues responsible for the interaction with substrate and FAD are highly conserved in Pyrococcus and Thermococcus. Phylogenetic analysis shows that the divergence of the alphabetagammadelta-type PDHbetas is spread wider than that of alpha4beta4-type PDHbetas) [Thermococcus profundus, Pyrococcus horikoshii, Pyrococcus furiosus, Thermococcus kodakarensis]; values for kcat, Km, and Ki values for L-proline and Ki' for pyrrolidone-5-carboxylate differ greatly among the PDHbeta enzymes, which is in contrast to the optimal temperature and thermostability, and indicates that the kinetic parameters of the PDHbetas are not a reflection of whether the protein is a subunit of an alphabetagammadelta-type PDHbeta or alpha4beta4-type PDHbeta ProDH complex [Thermococcus profundus, Pyrococcus horikoshii, Pyrococcus furiosus, Thermococcus kodakarensis]
Subunits: octamer (the enzyme is a alpha4beta4-type ProDH) [Pyrococcus horikoshii, Pyrococcus furiosus, Thermococcus kodakarensis]; tetramer (the enzyme is a alphabetagammadelta-type ProDH) [Thermococcus profundus, Thermococcus kodakarensis, Pyrococcus horikoshii, Pyrococcus furiosus]
pH optimum: 8 (assay at) [Thermococcus profundus, Pyrococcus horikoshii, Pyrococcus furiosus, Thermococcus kodakarensis]
Temperature optimum: 50 °C (assay at) [Thermococcus profundus, Pyrococcus horikoshii, Pyrococcus furiosus, Thermococcus kodakarensis]
Thermal stability: 70 °C (the alpha4beta4-type PDHbeta retains more than 80% of its activity after heating at 70°C for 20 min) [Pyrococcus horikoshii, Pyrococcus furiosus, Thermococcus kodakarensis]; 70 °C (the alphabetagammadelta-type PDHbeta nearly loses all of its activity during incubation at 70°C for 20 min) [Pyrococcus horikoshii]; 70 °C (the alphabetagammadelta-type PDHbeta retains 100% of activity during incubation at 70°C for 20 min) [Pyrococcus furiosus]; 70 °C (the alphabetagammadelta-type PDHbeta retains 68% of activity during incubation at 70°C for 20 min) [Thermococcus profundus]; 70 °C (the alphabetagammadelta-type PDHbeta retains 76% of activity during incubation at 70°C for 20 min) [Thermococcus kodakarensis]
Cloning: sequence comparisons and phylogenetic analysis, recombinant expression of His-tagged enzyme in Escherichia coli strain BL21-CodonPlus(DE3)-RIPL [Thermococcus profundus, Pyrococcus horikoshii, Pyrococcus furiosus, Thermococcus kodakarensis]
Purification: recombinant His-tagged enzyme from Escherichia coli strain BL21-CodonPlus(DE3)-RIPL by nickel affinity chromatography and dialysis to homogeneity [Thermococcus profundus, Pyrococcus furiosus, Thermococcus kodakarensis]; recombinant His-tagged enzyme from Escherichia coli strain BL21-CodonPlus(DE3)-RIPL by nickel affinity chromatography and dialysis to homogeneity, the PH1751 protein tends to aggregate during dialysis [Pyrococcus horikoshii]
Names used: L-proline dehydrogenase [Thermococcus profundus, Pyrococcus horikoshii, Pyrococcus furiosus, Thermococcus kodakarensis]; PdhB [Thermococcus profundus, Thermococcus kodakarensis]; PDHbeta [Pyrococcus horikoshii, Pyrococcus furiosus, Thermococcus kodakarensis]; PF1246 [Pyrococcus furiosus]; PF1798 [Pyrococcus furiosus]; PH1364 [Pyrococcus horikoshii]; PH1751 [Pyrococcus horikoshii]; proDH-B1 [Pyrococcus horikoshii]; proDH-B2 [Pyrococcus horikoshii]; TK0117 [Thermococcus kodakarensis]; TK0122 [Thermococcus kodakarensis]; TPpdhbeta [Thermococcus profundus]